Pathway: phosphatidylethanolamine biosynthesis
Organism: Baumannia cicadellinicola subsp. Homalodisca coagulata

Class: Phospholipid metabolism

Sub-pathway: phosphatidylethanolamine from CDP-diacylglycerol
Step 2 of 2: Phosphatidylserine decarboxylase proenzyme, gene psd (BCI_0587), UniProt Q1LSP9, EC 4.1.1.65
  a 1,2-diacyl-sn-glycero-3-phospho-L-serine + H(+) = a 1,2-diacyl-sn-glycero-3-phosphoethanolamine + CO2 [RHEA:20828]
  Cofactors: pyruvate
  Location: Cell membrane; Peripheral membrane protein
  Function: Catalyzes the formation of phosphatidylethanolamine (PtdEtn) from phosphatidylserine (PtdSer).
  Evidence for the pathway: by sequence model
